EC 4.2.2.1: hyaluronate lyase

Reaction catalysed:
- [hyaluronan](n) = n 3-(4-deoxy-beta-D-gluc-4-enuronosyl)-N-acetyl-D-glucosamine + H2O
Other names: hyaluronidase; mucinase; spreading factor
Comments:
- The enzyme catalyzes the degradation of hyaluronan by a beta-elimination reaction.
- Also acts on chondroitin.
- The product is more systematically known as 3-(4-deoxy-alpha-L-threo-hex-4-enopyranosyluronic acid)-2-acetamido-2-deoxy-D-glucose.
- Formerly EC 4.2.99.1.
Class: Lyases (EC 4.-.-.-) > Carbon-oxygen lyases (EC 4.2.-.-) > Acting on polysaccharides (EC 4.2.2.-)
Rhea reactions: [hyaluronan](n) = n 3-(4-deoxy-beta-D-gluc-4-enuronosyl)-N-acetyl-D-glucosamine + H2O (RHEA:50240)

Swiss-Prot proteins (9 in 8 organisms):
- Cutibacterium acnes (Propionibacterium acnes): hylA (A0A2B7ICX0), hylB (P0CZ00)
- Cutibacterium acnes (strain DSM 16379 / KPA171202) (Propionibacterium acnes): hylB (P0CZ01)
- Enterococcus faecalis (strain ATCC 700802 / V583): hylB (Q837L8)
- Staphylococcus aureus (strain NCTC 8325 / PS 47): hysA (Q59801)
- Stenotrophomonas maltophilia (strain K279a): Smlt1473 (B2FHL8)
- Streptococcus agalactiae serotype III (strain NEM316): hylB (Q53591)
- Streptococcus pneumoniae serotype 4 (strain ATCC BAA-334 / TIGR4): SP_0314 (Q54873)
- Thermasporomyces composti: tchly8B (A0A3D9VCI6)
